Automatic matches of the figure's words to Homo sapiens gene names (unchecked): MMP14, VEGFA, NOTCH1, LAMA4, LAMA5, LAMA2, LAMB2, LAMC3
Automatic matches of the figure's words to Mus musculus gene names (unchecked): Mmp14, Vegfa, Notch1, Lama4, Col4a1, Lama5, Lama2, Col4a2, Lamb2, Col4a5, Lamc3, Ce2, tip

Caption: Running young is more effective than running at midlife. a Depiction of transcriptional changes occurring in a young mouse due to running, including upregulation of collagens and laminins from astrocytes, pericytes and endothelial cells, as well as induction of the VEGFA-KDR-DLL4 angiogenesis pathway. b Depiction of molecular changes occurring in midlife mice due to running, including downregulation of collagens and laminins, and a trend for induction of early angiogenesis genes from astrocytes (MMP14, VEGFA) but an attenuated downstream angiogenesis response (FLT-1, DLL4, NOTCH1) in endothelial cells
Paper: Transcriptional profiling predicts running promotes cerebrovascular remodeling in young but not midlife mice. Kate E. Foley, et al. BMC Genomics. 2019;20:860. PMC6854620, F7
Pathway figure: Running young is more effective than running at midlife
